MNXR206807: reaction in the MetaNetX namespace

Reaction: diphosphate [side 1] + R total 2 coenzyme A [side 1] + AMP [side 1] = R total 2 position [side 2] + ATP [side 1] + CoA [side 1]
Not balanced or not checked. Transport between compartments.
Compounds:
- diphosphate (MNXM11; chebi:33019), HO7P2, charge -3, SMILES [H]OP(=O)([O-])OP(=O)([O-])[O-]
- R total 2 coenzyme A (MNXM1563868; vmhM:Rtotal2coa), C22H31N7O17P3S*, charge -4, SMILES [*]C(=O)SCCNC(=O)CCNC(=O)[C@H](O)C(C)(C)COP(=O)([O-])OP(=O)([O-])OC[C@H]1O[C@@H](N2C=NC3=C(N)N=CN=C32)[C@H](O)[C@@H]1OP(=O)([O-])[O-]
- AMP (MNXM728294; chebi:456215), C10H12N5O7P, charge -2, SMILES NC1=NC=NC2=C1N=CN2[C@@H]1O[C@H](COP(=O)([O-])[O-])[C@@H](O)[C@H]1O
- R total 2 position (MNXM1563867; vmhM:Rtotal2), CO2*, charge -1, SMILES [*]C(=O)[O-]
- ATP (MNXM3; chebi:30616), C10H12N5O13P3, charge -4, SMILES NC1=NC=NC2=C1N=CN2[C@@H]1O[C@H](COP(=O)([O-])OP(=O)([O-])OP(=O)([O-])[O-])[C@@H](O)[C@H]1O
- CoA (MNXM727276; chebi:57287), C21H32N7O16P3S, charge -4, SMILES CC(C)(COP(=O)([O-])OP(=O)([O-])OC[C@H]1O[C@@H](N2C=NC3=C2N=CN=C3N)[C@H](O)[C@@H]1OP(=O)([O-])[O-])[C@@H](O)C(=O)NCCC(=O)NCCS

The same reaction in each source database:
- VMH RTOTAL2FATPc: ATP [cytosol] + Coenzyme A [cytosol] + R total 2 position [extracellular] => AMP [cytosol] + Diphosphate [cytosol] + R total 2 coenzyme A [cytosol]
